Curated chemical-gene interactions, Comparative Toxicogenomics Database
Organism: Mus musculus

The compound results in increased expression of protein:
- Aif1, Bax, Htr1a, Ifng, Il6, Ptgs2 (PMID 30366073)

The compound results in decreased expression of protein:
- Bcl2, Bcl2l1 (PMID 30366073)

The compound results in increased cleavage of protein:
- Casp3 (PMID 30366073)

The compound binds to protein:
- Htr1a (PMID 21871486)

The compound results in increased expression of mRNA:
- Htr1a (PMID 30366073)

Interactions in context:
- acetovanillone inhibits the reaction [the compound results in increased expression of AIF1 protein] (PMID 30366073)
- N-(2-(4-(2-methoxyphenyl)-1-piperazinyl)ethyl)-N-(2-pyridinyl)cyclohexanecarboxamide inhibits the reaction [the compound results in increased expression of AIF1 protein] (PMID 30366073)
- rottlerin inhibits the reaction [the compound results in increased expression of AIF1 protein] (PMID 30366073)
- acetovanillone inhibits the reaction [the compound results in increased expression of BAX protein] (PMID 30366073)
- N-(2-(4-(2-methoxyphenyl)-1-piperazinyl)ethyl)-N-(2-pyridinyl)cyclohexanecarboxamide inhibits the reaction [the compound results in increased expression of BAX protein] (PMID 30366073)
- rottlerin inhibits the reaction [the compound results in increased expression of BAX protein] (PMID 30366073)
- acetovanillone inhibits the reaction [the compound results in decreased expression of BCL2 protein] (PMID 30366073)
- N-(2-(4-(2-methoxyphenyl)-1-piperazinyl)ethyl)-N-(2-pyridinyl)cyclohexanecarboxamide inhibits the reaction [the compound results in decreased expression of BCL2 protein] (PMID 30366073)
- rottlerin inhibits the reaction [the compound results in decreased expression of BCL2 protein] (PMID 30366073)
- acetovanillone inhibits the reaction [the compound results in decreased expression of BCL2L1 protein] (PMID 30366073)
- N-(2-(4-(2-methoxyphenyl)-1-piperazinyl)ethyl)-N-(2-pyridinyl)cyclohexanecarboxamide inhibits the reaction [the compound results in decreased expression of BCL2L1 protein] (PMID 30366073)
- rottlerin inhibits the reaction [the compound results in decreased expression of BCL2L1 protein] (PMID 30366073)
- acetovanillone inhibits the reaction [the compound results in increased cleavage of CASP3 protein] (PMID 30366073)
- N-(2-(4-(2-methoxyphenyl)-1-piperazinyl)ethyl)-N-(2-pyridinyl)cyclohexanecarboxamide inhibits the reaction [the compound results in increased cleavage of CASP3 protein] (PMID 30366073)
- rottlerin inhibits the reaction [the compound results in increased cleavage of CASP3 protein] (PMID 30366073)
- the compound affects the reaction [Haloperidol results in increased expression of FOS protein] (PMID 18585397)
- the compound inhibits the reaction [[Sarin co-treated with 2-(2-cresyl)-4H-1-3-2-benzodioxaphosphorin-2-oxide] results in increased expression of GFAP protein] (PMID 23692952)
- the compound promotes the reaction [NCF1 protein binds to HTR1A protein] (PMID 30366073)
- the compound promotes the reaction [PRKCD protein binds to HTR1A protein] (PMID 30366073)
- acetovanillone inhibits the reaction [the compound promotes the reaction [NCF1 protein binds to HTR1A protein]] (PMID 30366073)
- acetovanillone inhibits the reaction [the compound promotes the reaction [PRKCD protein binds to HTR1A protein]] (PMID 30366073)
- acetovanillone inhibits the reaction [the compound results in increased expression of HTR1A mRNA] (PMID 30366073)
- acetovanillone inhibits the reaction [the compound results in increased expression of HTR1A protein] (PMID 30366073)
- methamidophos inhibits the reaction [the compound binds to HTR1A protein] (PMID 21871486)
- N-(2-(4-(2-methoxyphenyl)-1-piperazinyl)ethyl)-N-(2-pyridinyl)cyclohexanecarboxamide inhibits the reaction [the compound promotes the reaction [NCF1 protein binds to HTR1A protein]] (PMID 30366073)
- N-(2-(4-(2-methoxyphenyl)-1-piperazinyl)ethyl)-N-(2-pyridinyl)cyclohexanecarboxamide inhibits the reaction [the compound promotes the reaction [PRKCD protein binds to HTR1A protein]] (PMID 30366073)
- N-(2-(4-(2-methoxyphenyl)-1-piperazinyl)ethyl)-N-(2-pyridinyl)cyclohexanecarboxamide inhibits the reaction [the compound results in increased expression of HTR1A mRNA] (PMID 30366073)
- N-(2-(4-(2-methoxyphenyl)-1-piperazinyl)ethyl)-N-(2-pyridinyl)cyclohexanecarboxamide inhibits the reaction [the compound results in increased expression of HTR1A protein] (PMID 30366073)
- NCF1 protein affects the reaction [the compound results in increased expression of HTR1A mRNA] (PMID 30366073)
- NCF1 protein affects the reaction [the compound results in increased expression of HTR1A protein] (PMID 30366073)
- PRKCD protein affects the reaction [the compound results in increased expression of HTR1A mRNA] (PMID 30366073)
- PRKCD protein affects the reaction [the compound results in increased expression of HTR1A protein] (PMID 30366073)
- rottlerin inhibits the reaction [the compound promotes the reaction [NCF1 protein binds to HTR1A protein]] (PMID 30366073)
- rottlerin inhibits the reaction [the compound promotes the reaction [PRKCD protein binds to HTR1A protein]] (PMID 30366073)
- rottlerin inhibits the reaction [the compound results in increased expression of HTR1A mRNA] (PMID 30366073)
- rottlerin inhibits the reaction [the compound results in increased expression of HTR1A protein] (PMID 30366073)
- acetovanillone inhibits the reaction [the compound results in increased expression of IFNG protein] (PMID 30366073)
- N-(2-(4-(2-methoxyphenyl)-1-piperazinyl)ethyl)-N-(2-pyridinyl)cyclohexanecarboxamide inhibits the reaction [the compound results in increased expression of IFNG protein] (PMID 30366073)
- rottlerin inhibits the reaction [the compound results in increased expression of IFNG protein] (PMID 30366073)
- the compound inhibits the reaction [[Sarin co-treated with 2-(2-cresyl)-4H-1-3-2-benzodioxaphosphorin-2-oxide] results in increased expression of IL1B protein] (PMID 23692952)
- acetovanillone inhibits the reaction [the compound results in increased expression of IL6 protein] (PMID 30366073)
- N-(2-(4-(2-methoxyphenyl)-1-piperazinyl)ethyl)-N-(2-pyridinyl)cyclohexanecarboxamide inhibits the reaction [the compound results in increased expression of IL6 protein] (PMID 30366073)
- rottlerin inhibits the reaction [the compound results in increased expression of IL6 protein] (PMID 30366073)
- the compound promotes the reaction [NCF1 protein binds to PRKCD protein] (PMID 30366073)
- the compound results in increased phosphorylation of and affects the localization of NCF1 protein (PMID 30366073)
- acetovanillone inhibits the reaction [the compound promotes the reaction [NCF1 protein binds to PRKCD protein]] (PMID 30366073)
- N-(2-(4-(2-methoxyphenyl)-1-piperazinyl)ethyl)-N-(2-pyridinyl)cyclohexanecarboxamide inhibits the reaction [the compound promotes the reaction [NCF1 protein binds to PRKCD protein]] (PMID 30366073)
- N-(2-(4-(2-methoxyphenyl)-1-piperazinyl)ethyl)-N-(2-pyridinyl)cyclohexanecarboxamide inhibits the reaction [the compound results in increased phosphorylation of and affects the localization of NCF1 protein] (PMID 30366073)
- PRKCD protein affects the reaction [the compound results in increased phosphorylation of and affects the localization of NCF1 protein] (PMID 30366073)
- rottlerin inhibits the reaction [the compound promotes the reaction [NCF1 protein binds to PRKCD protein]] (PMID 30366073)
- rottlerin inhibits the reaction [the compound results in increased phosphorylation of and affects the localization of NCF1 protein] (PMID 30366073)
- the compound results in increased expression of and results in increased phosphorylation of PRKCD protein (PMID 30366073)
- acetovanillone inhibits the reaction [the compound results in increased expression of PTGS2 protein] (PMID 30366073)
- N-(2-(4-(2-methoxyphenyl)-1-piperazinyl)ethyl)-N-(2-pyridinyl)cyclohexanecarboxamide inhibits the reaction [the compound results in increased expression of PTGS2 protein] (PMID 30366073)
- rottlerin inhibits the reaction [the compound results in increased expression of PTGS2 protein] (PMID 30366073)

Effects on cell and tissue processes:
- the compound affects behavior (PMID 30366073)
- acetovanillone inhibits the reaction [the compound affects behavior] (PMID 30366073)
- N-(2-(4-(2-methoxyphenyl)-1-piperazinyl)ethyl)-N-(2-pyridinyl)cyclohexanecarboxamide inhibits the reaction [the compound affects behavior] (PMID 30366073)
- NCF1 protein affects the reaction [the compound affects behavior] (PMID 30366073)
- PRKCD protein affects the reaction [the compound affects behavior] (PMID 30366073)
- rottlerin inhibits the reaction [the compound affects behavior] (PMID 30366073)
- the compound results in increased lipid catabolic process, in Hypothalamus (PMID 30366073)
- acetovanillone inhibits the reaction [the compound results in increased lipid catabolic process], in Hypothalamus (PMID 30366073)
- N-(2-(4-(2-methoxyphenyl)-1-piperazinyl)ethyl)-N-(2-pyridinyl)cyclohexanecarboxamide inhibits the reaction [the compound results in increased lipid catabolic process], in Hypothalamus (PMID 30366073)
- NCF1 protein affects the reaction [the compound results in increased lipid catabolic process], in Hypothalamus (PMID 30366073)
- PRKCD protein affects the reaction [the compound results in increased lipid catabolic process], in Hypothalamus (PMID 30366073)
- rottlerin inhibits the reaction [the compound results in increased lipid catabolic process], in Hypothalamus (PMID 30366073)
- the compound results in increased NAD(P)H oxidase H2O2-forming activity, in Hypothalamus (PMID 30366073)
- acetovanillone inhibits the reaction [the compound results in increased NAD(P)H oxidase H2O2-forming activity], in Hypothalamus (PMID 30366073)
- N-(2-(4-(2-methoxyphenyl)-1-piperazinyl)ethyl)-N-(2-pyridinyl)cyclohexanecarboxamide inhibits the reaction [the compound results in increased NAD(P)H oxidase H2O2-forming activity], in Hypothalamus (PMID 30366073)
- NCF1 protein affects the reaction [the compound results in increased NAD(P)H oxidase H2O2-forming activity], in Hypothalamus (PMID 30366073)
- PRKCD protein affects the reaction [the compound results in increased NAD(P)H oxidase H2O2-forming activity], in Hypothalamus (PMID 30366073)
- rottlerin inhibits the reaction [the compound results in increased NAD(P)H oxidase H2O2-forming activity], in Hypothalamus (PMID 30366073)
- the compound results in increased protein oxidation, in Hypothalamus (PMID 30366073)
- acetovanillone inhibits the reaction [the compound results in increased protein oxidation], in Hypothalamus (PMID 30366073)
- N-(2-(4-(2-methoxyphenyl)-1-piperazinyl)ethyl)-N-(2-pyridinyl)cyclohexanecarboxamide inhibits the reaction [the compound results in increased protein oxidation], in Hypothalamus (PMID 30366073)
- NCF1 protein affects the reaction [the compound results in increased protein oxidation], in Hypothalamus (PMID 30366073)
- PRKCD protein affects the reaction [the compound results in increased protein oxidation], in Hypothalamus (PMID 30366073)
- rottlerin inhibits the reaction [the compound results in increased protein oxidation], in Hypothalamus (PMID 30366073)
- the compound results in increased reactive oxygen species biosynthetic process, in Hypothalamus (PMID 30366073)
- acetovanillone inhibits the reaction [the compound results in increased reactive oxygen species biosynthetic process], in Hypothalamus (PMID 30366073)
- N-(2-(4-(2-methoxyphenyl)-1-piperazinyl)ethyl)-N-(2-pyridinyl)cyclohexanecarboxamide inhibits the reaction [the compound results in increased reactive oxygen species biosynthetic process], in Hypothalamus (PMID 30366073)
- NCF1 protein affects the reaction [the compound results in increased reactive oxygen species biosynthetic process], in Hypothalamus (PMID 30366073)
- PRKCD protein affects the reaction [the compound results in increased reactive oxygen species biosynthetic process], in Hypothalamus (PMID 30366073)
- rottlerin inhibits the reaction [the compound results in increased reactive oxygen species biosynthetic process], in Hypothalamus (PMID 30366073)
- the compound results in increased serotonin metabolic process, in Hypothalamus (PMID 30366073)
- acetovanillone inhibits the reaction [the compound results in increased serotonin metabolic process], in Hypothalamus (PMID 30366073)
- N-(2-(4-(2-methoxyphenyl)-1-piperazinyl)ethyl)-N-(2-pyridinyl)cyclohexanecarboxamide inhibits the reaction [the compound results in increased serotonin metabolic process], in Hypothalamus (PMID 30366073)
- NCF1 protein affects the reaction [the compound results in increased serotonin metabolic process], in Hypothalamus (PMID 30366073)
- PRKCD protein affects the reaction [the compound results in increased serotonin metabolic process], in Hypothalamus (PMID 30366073)
- rottlerin inhibits the reaction [the compound results in increased serotonin metabolic process], in Hypothalamus (PMID 30366073)

Compound: 8-Hydroxy-2-(di-n-propylamino)tetralin (MeSH D017371)
